One subsystem of Published model iRS1563, a genome-scale metabolic model of Zea mays: 38 reactions and 42 genes.
The model file names no subsystems; reactions are grouped by the subsystem or pathway that their identifiers have in BiGG, VMH, KEGG or MetaCyc, so a group may be only a fragment of its pathway.

1. ATP:UDP phosphotransferase
   ATP + UDP <=> ADP + UTP + H+  (cytoplasm)
   Genes: LOC100126901

2. UTP:ammonia ligase (ADP-forming)
   ATP + NH3 + UTP => ADP + Orthophosphate + CTP  (cytoplasm)
   Genes: LOC100279549 or (LOC100279549 or LOC100279549 or LOC100279549)

3. ATP:CDP phosphotransferase
   ATP + CDP <=> ADP + CTP + H+  (cytoplasm)
   Genes: opr2

4. UTP:L-glutamine amido-ligase (ADP-forming)
   H2O + ATP + L-Glutamine + UTP => ADP + Orthophosphate + L-Glutamate + CTP + 3 H+  (cytoplasm)
   Genes: LOC100382295

5. ATP:UDP phosphotransferase
   ATP + UDP <=> ADP + UTP + H+  (plastid)

6. Cytidine-5'-monophosphate phosphohydrolase
   H2O + CMP => Orthophosphate + Cytidine  (cytoplasm)
   Genes: LOC100217128 or (LOC100217128 or LOC100274592)

7. ATP:CMP phosphotransferase
   ATP + CMP <=> ADP + H+ + CDP  (cytoplasm)
   Genes: GRMZM2G163338 and LOC100217128 and LOC100274592 and LOC100191657

8. 2'-Deoxycytidine diphosphate:oxidized-thioredoxin 2'-oxidoreductase
   CDP + Thioredoxin => H2O + Thioredoxin disulfide + dCDP  (cytoplasm)
   Genes: LOC100273780

9. NADPH:oxidized-thioredoxin oxidoreductase
   NADPH + H+ + Thioredoxin disulfide => NADP+ + Thioredoxin  (cytoplasm)
   Genes: LOC100272744 or LOC100272744 or LOC100272744

10. 2'-Deoxyuridine 5'-diphosphate:oxidized-thioredoxin", "2'-oxidoreductase
   UDP + Thioredoxin => H2O + Thioredoxin disulfide + dUDP  (cytoplasm)
   Genes: LOC100283183

11. ATP:dUDP phosphotransferase
   ATP + dUDP <=> ADP + H+ + dUTP  (cytoplasm)
   Genes: LOC100272563

12. dUTP nucleotidohydrolase
   H2O + dUTP => Diphosphate + H+ + dUMP  (cytoplasm)
   Genes: LOC100191977

13. dCMP aminohydrolase
   H2O + H+ + dCMP <=> NH3 + dUMP  (cytoplasm)

14. 5,10-Methylenetetrahydrofolate:dUMP C-methyltransferase
   5,10-Methylenetetrahydrofolate + dUMP <=> dTMP + Dihydrofolate  (cytoplasm)

15. ATP:dTMP phosphotransferase
   ATP + dTMP => ADP + H+ + dTDP  (cytoplasm)
   Genes: NP_001150303

16. dTDP phosphohydrolase
   H2O + dTDP => Orthophosphate + H+ + dTMP  (cytoplasm)
   Genes: LOC103649667

17. ATP:dTDP phosphotransferase
   ATP + dTDP <=> ADP + H+ + dTTP  (cytoplasm)
   Genes: LOC100279871 or LOC100279871

18. ATP:dCDP phosphotransferase
   ATP + dCDP <=> ADP + H+ + dCTP  (cytoplasm)

19. hydrogen-carbonate:L-glutamine amido-ligase (ADP-forming, carbamate-phosphorylating)
   H2O + 2 ATP + L-Glutamine + HCO3- => 2 ADP + Orthophosphate + L-Glutamate + 4 H+ + Carbamoyl phosphate  (mitochondrion)
   Genes: LOC100285088 and sm1 and LOC103634467

20. N-Carbamoyl-beta-alanine amidohydrolase
   H2O + 3-Ureidopropionate <=> CO2 + NH3 + beta-Alanine  (cytoplasm)
   Genes: LOC542093

21. orotidine-5'-phosphate carboxy-lyase (UMP-forming)
   H+ + Orotidine 5'-phosphate => CO2 + UMP  (cytoplasm)
   Genes: LOC542093

22. ATP:UMP phosphotransferase
   ATP + UMP <=> ADP + UDP + H+  (cytoplasm)
   Genes: LOC541986

23. Uridine 5'-monophosphate phosphohydrolase
   H2O + UMP => Orthophosphate + Uridine  (cytoplasm)
   Genes: GRMZM2G125268 or LOC100382449

24. ATP:uridine 5'-phosphotransferase
   ADP + 2 H+ + UMP => ATP + Uridine  (cytoplasm)
   Genes: LOC103651195 or LOC103651195

25. UMP:diphosphate phospho-alpha-D-ribosyltransferase
   Diphosphate + UMP <=> Uracil + 5-Phospho-alpha-D-ribose 1-diphosphate  (cytoplasm)
   Genes: LOC100384368

26. 5,6-Dihydrouracil:NAD+ oxidoreductase
   NAD+ + 5,6-Dihydrouracil <=> NADH + H+ + Uracil  (cytoplasm)
   Genes: LOC100272767

27. Orotidine-5'-phosphate:diphosphate", 'phospho-alpha-D-ribosyl-transferase
   Diphosphate + Orotidine 5'-phosphate <=> 5-Phospho-alpha-D-ribose 1-diphosphate + Orotate  (cytoplasm)
   Genes: GRMZM2G034143

28. (S)-dihydroorotate:quinone oxidoreductase
   (S)-Dihydroorotate + p-Benzoquinone <=> Orotate + p-Benzenediol  (cytoplasm)
   Genes: LOC542400 or GRMZM2G386046 or LOC542520

29. carbamoyl-phosphate:L-aspartate carbamoyltransferase
   L-Aspartate + Carbamoyl phosphate => Orthophosphate + H+ + N-Carbamoyl-L-aspartate  (cytoplasm)

30. (S)-dihydroorotate amidohydrolase
   H2O + (S)-Dihydroorotate <=> H+ + N-Carbamoyl-L-aspartate  (cytoplasm)
   Genes: LOC100286064 and LOC100279839

31. ATP:thymidine 5'-phosphotransferase
   ATP + Thymidine => ADP + 2 H+ + dTMP  (cytoplasm)

32. 2'-Deoxycytidine 5'-monophosphate phosphohydrolase
   H2O + dCMP => Orthophosphate + Deoxycytidine  (cytoplasm)

33. Deoxycytidine aminohydrolase
   H2O + Deoxycytidine <=> NH3 + Deoxyuridine  (cytoplasm)
   Genes: LOC100282855

34. ATP:deoxyuridine 5'-phosphotransferase
   ATP + Deoxyuridine => ADP + 2 H+ + dUMP  (cytoplasm)
   Genes: LOC100193777 and LOC100193777

35. (S)-Dihydroorotate:oxygen oxidoreductase
   Oxygen + (S)-Dihydroorotate => H2O2 + Orotate  (cytoplasm)
   Genes: (LOC100191513 and LOC100273293 and LOC100273293 and LOC100191513) or LOC100191513

36. 5,6-Dihydrouracil amidohydrolase
   H+ + 3-Ureidopropionate => H2O + 5,6-Dihydrouracil  (cytoplasm)
   Genes: LOC100285661 or LOC100285661 or LOC100382424 or LOC100282107 or LOC100382424 or LOC103652794 or LOC100502333

37. 5,6-Dihydrothymine amidohydrolase
   H2O + 5,6-Dihydrothymine <=> H+ + 3-Ureidoisobutyrate  (cytoplasm)

38. 3-Ureidoisobutyrate amidohydrolase
   H2O + 3-Ureidoisobutyrate => CO2 + NH3 + 3-Aminoisobutyric acid  (cytoplasm)
   Genes: LOC100193643

Subsystem: Pyrimidine metabolism